One subsystem of Smallbone2013 - Yeast metabolic model with linlog rate law (BioModels BIOMD0000000471), a genome-scale metabolic model of Saccharomyces cerevisiae S288C: 3 reactions.
The model assigns no subsystems; reactions are grouped by the KEGG pathway of their KEGG reaction, so a group may be only a fragment of its pathway.

reaction | equation | compartment | EC | gene rule | PMID
trehalose-phosphatase | alpha,alpha-trehalose 6-phosphate <=> phosphate + trehalose | cell | - | - | -
UTP-glucose-1-phosphate uridylyltransferase | D-glucose 1-phosphate + UTP <=> diphosphate + UDP-D-glucose | cell | - | - | -
1,3-beta-glucan synthase | UDP-D-glucose <=> (1->3)-beta-D-glucan + UDP | cell | - | - | -

Subsystem: Starch and sucrose metabolism